ENaC/P2X Superfamily (Transporter Classification Database)

1.A.6 (ENaC) and 1.A.7 (P2X receptor) have similar 3-d structures and are likely to be homologous (Kawate et al, 2009; Gonzales et al, 2009)
Le, T. and M.H. Saier, Jr. (1997). Phylogenetic characterization of the epithelial Na+ channel (ENaC) family. Mol. Membr. Biol. 13: 149-157.
Gonzales, E.B., T. Kawate, and E. Gouaux. (2009). Pore architecture and ion sites in acid-sensing ion channels and P2X receptors. Nature 460: 599-604.
Kawate, T., J.C. Michel, W.T. Birdsong, and E. Gouaux. (2009). Crystal structure of the ATP-gated P2X(4) ion channel in the closed state. Nature 460: 592-598.
1.A.6 - The Epithelial Na+ Channel (ENaC) Family
1.A.7 - The ATP-gated P2X Receptor Cation Channel (P2X Receptor) Family